HLX (H2.0 like homeobox)
Homo sapiens, CollecTRI2

Regulator class: DNA-binding transcription factor
Content: signed links from curated resources and from text mining of abstracts (ExTRI2); counts in brackets are statements of an increase or a decrease

Activated targets (18):
- JUN (Jun proto-oncogene, AP-1 transcription factor subunit): SIGNOR (2 up, 0 down); PMID 20008130
- IL10 (interleukin 10): ExTRI2; PMID 21419047
- CDKN1C (cyclin dependent kinase inhibitor 1C): ExTRI2, SIGNOR (2 up, 0 down); PMID 20008130, 29212571
- UNC5B (unc-5 netrin receptor B): ExTRI2 (4 up, 0 down); PMID 21224470
- CD40 (CD40 molecule): ExTRI2; PMID 22483852
- CD86 (CD86 molecule): ExTRI2 (2 up, 0 down); PMID 21419047, 22483852
- CD24 (CD24 molecule): GEREDB; PMID 8099505
- CCNB1 (cyclin B1): ExTRI2, SIGNOR (2 up, 0 down); PMID 20008130
- POTEF (POTE ankyrin domain family member F): ExTRI2; PMID 8093351
- ELK1 (ETS transcription factor ELK1): ExTRI2, SIGNOR (2 up, 0 down); PMID 20008130
- CD80 (CD80 molecule): ExTRI2 (2 up, 0 down); PMID 21419047, 22483852
- IFNG (interferon gamma): ExTRI2, GEREDB (7 up, 3 down); PMID 14688316, 17110450, 22483852, 16237092, 12055627, 17982028
- TAGLN (transgelin): ExTRI2; PMID 19459883
- IL2RA (interleukin 2 receptor subunit alpha): ExTRI2; PMID 1349016
- TGFB1 (transforming growth factor beta 1): ExTRI2; PMID 21419047
- PLXNA1 (plexin A1): ExTRI2; PMID 21224470
- NELFCD (negative elongation factor complex member C/D): ExTRI2; PMID 12055627
- SEMA3G (semaphorin 3G): ExTRI2; PMID 21224470

Repressed targets (18):
- PAK1 (p21 (RAC1) activated kinase 1): ExTRI2, TRRUST; PMID 22897850, 26170031, 32724432
- BCL2L11 (BCL2 like 11): ExTRI2 (0 up, 2 down); PMID 31141539, 29581848
- CDKN2A (cyclin dependent kinase inhibitor 2A): ExTRI2 (0 up, 2 down); PMID 23455154, 24067365
- BCL11A (BCL11 transcription factor A): ExTRI2; PMID 29581848
- STAT5A (signal transducer and activator of transcription 5A): ExTRI2; PMID 32724432
- ICAM1 (intercellular adhesion molecule 1): ExTRI2; PMID 8099505
- NRP1 (neuropilin 1): ExTRI2; PMID 32724432
- EGR1 (early growth response 1): SIGNOR (0 up, 3 down); PMID 20008130
- THY1 (Thy-1 cell surface antigen): ExTRI2; PMID 8099505
- MSX1 (msh homeobox 1): ExTRI2 (0 up, 2 down); PMID 29581848, 28151996
- CD34 (CD34 molecule): ExTRI2; PMID 8099505
- IL4R (interleukin 4 receptor): ExTRI2 (0 up, 3 down); PMID 31141539, 16424184
- BRI3BP (BRI3 binding protein): ExTRI2; PMID 37719132
- NKX6-3 (NK6 homeobox 3): ExTRI2; PMID 31141539
- BTG1 (BTG anti-proliferation factor 1): ExTRI2, TRRUST; PMID 22897850, 32724432
- SPIB (Spi-B transcription factor): ExTRI2 (0 up, 3 down); PMID 31141539, 29581848, 35884913
- CD44 (CD44 molecule (IN blood group)): ExTRI2; PMID 8099505
- MYC (MYC proto-oncogene, bHLH transcription factor): ExTRI2, SIGNOR (0 up, 3 down); PMID 20008130

Targets with no sign in the literature, given a positive sign by the database's default rules (2):
- RB1 (RB transcriptional corepressor 1): ExTRI2; PMID 20008130, 29212571
- STAT4 (signal transducer and activator of transcription 4): ExTRI2; PMID 38091230
